Vilaprisan (JAN/USAN/INN)
KEGG drug D11181

Properties
* Formula: C27H29F5O4S
* Exact mass: 544.1707
* Mol weight: 544.57

Efficacy
* Progesterone receptor modulator

Targets
* NR3C3 (PGR)

Pathways of the targets
* Oocyte meiosis (hsa04114)
* Progesterone-mediated oocyte maturation (hsa04914)
* Estrogen signaling pathway (hsa04915)

Classification
* Target-based classification of drugs > Nuclear receptors > Estrogen like receptors > 3-Ketosteroid receptor > NR3C3 (PGR)

Comment
* Treatment of uterine fibroids and endometriosis

Cross-references
* CAS: 1262108-14-4
* PubChem: 376219105
